Reaction: typhasterol (MNXM479117) + 2 an oxidized flavin (MNXM729100) + 3 H2O (WATER) = 2 a reduced flavin (MNXM728238) + 6-deoxotyphasterol (MNXM732428) + 2 O2 (MNXM735438)
Not balanced or not checked.
Compounds:
- typhasterol (MNXM479117; chebi:27173), C28H48O4, charge 0, SMILES CC(C)[C@H](C)[C@@H](O)[C@H](O)[C@@H](C)[C@H]1CC[C@H]2[C@@H]3CC(=O)[C@H]4C[C@H](O)CC[C@]4(C)[C@H]3CC[C@]12C
- an oxidized flavin (MNXM729100; chebi:60531), C12H8N4O2*, charge -1, SMILES [*]N1C2=CC(C)=C(C)C=C2N=C2C(=O)[N-]C(=O)N=C21
- H2O (WATER; mnx:WATER), H2O, charge 0, SMILES [H]O[H]
- a reduced flavin (MNXM728238; chebi:62787), C12H11N4O2*, charge 0, SMILES [*]N1C2=CC(C)=C(C)C=C2NC2=C1NC(=O)NC2=O
- 6-deoxotyphasterol (MNXM732428; chebi:20717), C28H50O3, charge 0, SMILES CC(C)[C@H](C)[C@@H](O)[C@H](O)[C@@H](C)[C@H]1CC[C@H]2[C@@H]3CC[C@H]4C[C@H](O)CC[C@]4(C)[C@H]3CC[C@]12C
- O2 (MNXM735438; chebi:15379), O2, charge 0, SMILES O=O

The same reaction in each source database:
- MetaCyc: 6-deoxotyphasterol + 2 dioxygen + 2 a reduced [NADPH-hemoprotein reductase] => typhasterol + 3 H2O + 2 an oxidized [NADPH-hemoprotein reductase]

Names: brassinosteroid 6-oxygenase
EC numbers: 1.14.14.179 (brassinosteroid 6-oxygenase)
Source identifiers: MetaCyc RXN-22831
MetaNetX MNXR199570
